Candidate Homo sapiens genes, from OCR of the figure and alias matching: APC, GSK3B, CTNNB1

Caption: Simplified schematic of the Wnt/β-catenin signaling pathway. (Left) In the absence of a WNT ligand, cytoplasmic β-catenin is associated with APC and Axin, phosphorylated by GSK3β and CKI, and polyubiquitinated by the βTRCP complex, targeting it for proteosomal degradation; under these conditions, LEF/TCF transcription factors in the nucleus associate with transcriptional co-repressors, such as Groucho, and the transcription of Wnt target genes is repressed. (Right) In the presence of a WNT ligand, phosphorylation and degradation of β-catenin are inhibited, allowing it to accumulate in the cytoplasm and translocate into the nucleus. Nuclear β-catenin interacts with LEF/TCF family transcription factors and several other transcriptional co-activators to initiate transcription of target genes. Abbreviations: FZD, Frizzled; LRP, low-density lipoprotein-receptor-related protein; APC, adenomatous polyposis coli; GSK, glycogen synthase kinase; CKI, casein kinase I; DSH, Disheveled; LEF/TCF, Lymphoid enhancer factor/T-cell factor.
Paper: Wnt/β-catenin Signaling in Oral Tissue Development and Disease. F. Liu, et al. J Dent Res. 2010 Apr;89(4):318-330. PMC3140915, Figure 1
Pathway figure: Simplified schematic of the Wnt/Beta-catenin signaling pathway
